MNXR106268: Mitochondrial Carrier (MC)

Reaction: PMF [side 1] + oxalate [side 2] + isocitrate(3-) [side 1] = PMF [side 2] + oxalate [side 1] + isocitrate(3-) [side 2]
Mass and charge balanced. Transport between compartments.
EC numbers: 2.A.29.7.2

The same reaction in each source database:
- BiGG r2388 (Mitochondrial Carrier (MC)): Oxalate [cytosol] + H+ [mitochondrion] + Isocitrate [mitochondrion] = H+ [cytosol] + Isocitrate [cytosol] + Oxalate [mitochondrion]
- VMH r2388: h [cytosol] + Isocitrate [cytosol] + oxalate(2-) [mitochondrion] => h [mitochondrion] + Isocitrate [mitochondrion] + oxalate(2-) [cytosol]
